Relations of Homo sapiens MTRNR2L2 in Comparative Toxicogenomics Database, through Pathway Commons

MTRNR2L2 is affected by Lactic Acid [PMID 30851411]; N(alpha)-methyl-L-tryptophan [PMID 31054353]; beauvericin [PMID 36016515]; lead(0) [PMID 28903495]; methylisothiazolinone [PMID 31629900]; sodium arsenite [PMID 34032870]; sunitinib [PMID 31533062].